Automatic matches of the figure's words to Homo sapiens gene names (unchecked): PCNA, CDK4, MTOR, XIAP, SOX6, CCND1, H1-0, MGMT

Caption: Part A: Curcumin inhibits proliferation and induces apoptosis of cancer cells through miRNA and lncRNA-mediated mechanisms. Part B: Curcumin-mediated autophagy of cancer cells. Curcumin may inhibit the PI3K/Akt signaling pathway to activate the autophagy marker Beclin-1, which induces apoptosis via inhibition of Bcl-2 and promotes the formation of autophagosomes from the free phagophores, inducing autophagy. Curcumin can also activate the MAPK/ERK and AMPK signaling pathways or LC3 to induce autophagy via an LC3-II-mediated mechanism. Part C: Inhibition of angiogenesis by curcumin. Curcumin can inhibit the proliferation of vascular endothelial cells and smooth muscle cells through COX-2/PGE2, TGF-β1-, bFGF- and PDGF-mediated mechanisms. Curcumin can also inhibit the angiogenic mimicry of cancer cells and mosaic blood vessel formation in co-cultures of cancer cells and vascular endothelial cells. Part D: Re-sensitization of radioresistant cancer cells by curcumin. Curcumin can increase oxygen content through upregulation of ROS or downregulation of HIF-1α, inhibit DNA repair and promote cancer cell arrest at G2/M through the miRNA-1246-mediated p53 pathway.
Paper: A Comprehensive Review on the Benefits and Problems of Curcumin with Respect to Human Health. Siyu Liu, et al. Molecules. 2022 Jul;27(14):4400. PMC9319031, F2
Pathway figure: Comprehensive Review on the Benefits and Problems of Curcumin with Respect to Human Health
